Predicting Variabilities in Cardiac Gene (SBML model, repository sybila/biodivine-boolean-models)

Publication: PMID 26207376

Gene interactions in cells can be represented by gene regulatory networks. A Boolean network models gene interactions according to rules where gene expression is represented by binary values (on / off or {1, 0}). In reality, however, the gene’s state can have multiple values due to biological properties. Furthermore, the noisy nature of the experimental design results in uncertainty about a state of the gene. Here we present a new Boolean network paradigm to allow intermediate values on the interval [0, 1]. As in the Boolean network, fixed points or attractors of such a model correspond to biological phenotypes or states. We use our new extension of the Boolean network paradigm to model gene expression in first and second heart field lineages which are cardiac progenitor cell populations involved in early vertebrate heart development. By this we are able to predict additional biological phenotypes that the Boolean model alone is not able to identify without utilizing additional biological knowledge. The additional phenotypes predicted by the model were confirmed by published biological experiments. Furthermore, the new method predicts gene expression propensities for modelled but yet to be analyzed genes.

Compartments: extracellular; cytosol

Species
- exogen_BMP2_I: symbol S_8; in extracellular; fixed. Bmp2 derived from neighboring tissue
- Tbx5: symbol S_1; in cytosol; initial 0; levels 0-1. T-box transcription factor TBX5 Gene Name: TBX5 UniProt ID: Q99593 Gene ID: 6910 FHF transcription factor
- Mesp1 : symbol S_2; in cytosol; initial 0; levels 0-1. This node representsMesp1 and Mesp2. Gene Name: MESP1/MESP2 UniProt ID: Q9BRJ9/Q0VG99 Mesoderm posterior protein 1/ Mesoderm posterior protein 2 Gene ID: 55897/145873 transcription factor
- exogen_BMP2_II: symbol S_3; in cytosol; initial 0; levels 0-1. Time delay of Bmp2 derived from neighboring tissue
- Isl1: symbol S_4; in cytosol; initial 0; levels 0-1. Insulin gene enhancer protein ISL-1 SHF transcription factor Gene Name: ISL1 UniProt ID: P61371 Gene ID: 3670
- Dkk1: symbol S_5; in cytosol; initial 0; levels 0-1. Dickkopf-related protein 1 Gene Name: DKK1 UniProt ID: O94907 Gene ID: 22943 Signaling factor
- Fgf8: symbol S_6; in cytosol; initial 0; levels 0-1. Fibroblast growth factor 8 Gene Name: FGF8 UniProt ID: P55075 Gene ID: 2253 SHF transcription factor
- exogen_CanWnt_II: symbol S_7; in cytosol; initial 0; levels 0-1. Time delay of canonical Wnt derived from neighboring tissue
- Foxc1.2: symbol S_9; in cytosol; initial 0; levels 0-1. This node represents Foxc1 and Foxc2. Forkhead box protein C1/ Forkhead box protein C2 SHF transcription factor Gene Name: FOXC1/FOXC2 UniProt ID: Q12948/Q99958 Gene ID: 2296/2303
- Tbx1: symbol S_10; in cytosol; initial 0; levels 0-1. T-box transcription factor TBX1 Gene Name: TBX1 UniProt ID: O43435 Gene ID: 6899 SHF transcription factor
- exogen_CanWnt_I: symbol S_11; in cytosol; initial 0; levels 0-1. Canonical Wnt derived from neighboring tissue
- Nkx2.5 : symbol S_12; in cytosol; initial 0; levels 0-1. Homeobox protein Nkx-2.5 Gene Name: NKX2-5 UniProt ID: P52952 Gene ID: 1482 transcription factor
- canWnt: symbol S_13; in cytosol; initial 0; levels 0-1. canonical Wnt signaling
- Bmp2: symbol S_14; in cytosol; initial 0; levels 0-1. Gene Name: BMP2 Bone morphogenetic protein 2 UniProt ID: P12643 Gene ID: 650 Signaling factor
- GATAs: symbol S_15; in cytosol; initial 0; levels 0-1. This node represents GATA4, GATA5, and GATA6. Transcription factor GATA-4/ Transcription factor GATA-5/Transcription factor GATA-6 Gene Name: GATA4/GATA5/GATA6 UniProt ID: P43694/Q9BWX5/Q92908 Gene ID: 14463/140628/2627

Logical rules
- Tbx5: level 1 if S_12 = 1 and not (S_10 = 1 or S_5 = 1 and not (S_2 = 1) and not (S_1 = 1) or S_13 = 1) or S_2 = 1 and not (S_10 = 1 or S_5 = 1 and not (S_2 = 1) and not (S_1 = 1) or S_13 = 1) or S_1 = 1 and not (S_10 = 1 or S_5 = 1 and not (S_2 = 1) and not (S_1 = 1) or S_13 = 1); otherwise 0
   inputs: Dkk1 (inhibits), canWnt (inhibits), Mesp1  (dual effect), Tbx5 (dual effect), Tbx1 (inhibits), Nkx2.5  (activates)
   Mesp1 activates Tbx5. Tbx1 inhibits Tbx5. Tbx5 activates Tbx5. Dkk1 inhibits Tbx5 when Mesp1 and Tbx5 are inactive. canWnt inhibits Tbx5. Nkx2.5 activates Tbx5.
- Mesp1 : level 1 if S_13 = 1 and not (S_3 = 1); otherwise 0
   inputs: canWnt (activates), exogen_BMP2_II (inhibits)
   canWnt activates Mesp1. exogen_BMP2_II inhibits Mesp1.
- exogen_BMP2_II: level 1 if S_8 = 1; otherwise 0
   inputs: exogen_BMP2_I (activates)
   exogen_BMP2_I activates exogen_BMP2_II.
- Isl1: level 1 if S_2 = 1 or S_13 = 1 and S_7 = 1 or S_10 = 1 or S_6 = 1; otherwise 0
   inputs: canWnt (activates), Fgf8 (activates), Mesp1  (activates), exogen_CanWnt_II (activates), Tbx1 (activates)
   Mesp1 activates IsI1. Fgf8 activates IsI1. canWnt in conjunction with exogen_CanWnt activates Isl1. Tbx1 activates IsI1.
- Dkk1: level 1 if S_2 = 1 or S_13 = 1 and not (S_3 = 1); otherwise 0
   inputs: canWnt (activates), Mesp1  (activates), exogen_BMP2_II (inhibits)
   Mesp1 activates Dkk1. exogen_BMP_II inhibits Dkk1. canWnt activates Dkk1.
- Fgf8: level 1 if S_10 = 1 and not (S_2 = 1) or S_9 = 1 and not (S_2 = 1); otherwise 0
   inputs: Mesp1  (inhibits), Foxc1.2 (activates), Tbx1 (activates)
   Mesp1 inhibits Fgf8. Tbx1 activates Fgf8. Foxc1.2 activates Fgf8.
- exogen_CanWnt_II: level 1 if S_11 = 1; otherwise 0
   inputs: exogen_CanWnt_I (activates)
   exogen_CanWnt_I activates exogen_CanWnt_II.
- Foxc1.2: level 1 if S_13 = 1 and S_7 = 1; otherwise 0
   inputs: canWnt (activates), exogen_CanWnt_II (activates)
   canWnt with exogen_CanWnt activates Foxc1.2.
- Tbx1: level 1 if S_9 = 1; otherwise 0
   inputs: Foxc1.2 (activates)
   Foxc1.2 activates Tbx1.
- exogen_CanWnt_I: level 1 if S_11 = 1; otherwise 0
   inputs: exogen_CanWnt_I (activates)
   exogen_CanWnt_1 positively regulates itself.
- Nkx2.5 : level 1 if S_2 = 1 and S_5 = 1 or S_15 = 1 and S_14 = 1 or S_1 = 1 or S_4 = 1 and S_15 = 1 or S_10 = 1; otherwise 0
   inputs: Dkk1 (activates), GATAs (activates), Bmp2 (activates), Mesp1  (activates), Tbx5 (activates), Isl1 (activates), Tbx1 (activates)
   Bmp2 in conjunction with GATAs activates Nkx2.5. IsI1 in conjunction with GATAs activates Nkx2.5. Tbx5 activates Nkx2.5. Mesp1 in conjunction with DKK1 activates Nkx2.5. Tbx1 activates Nkx2.5.
- canWnt: level 1 if S_7 = 1; otherwise 0
   inputs: exogen_CanWnt_II (activates)
   canWnt is activated by exogen_CanWnt_II.
- Bmp2: level 1 if S_3 = 1 and not (S_13 = 1); otherwise 0
   inputs: canWnt (inhibits), exogen_BMP2_II (activates)
   canWnt inhibits Bmp2. Bmp2 is activated by exogen_BMP2_II.
- GATAs: level 1 if S_2 = 1 or S_1 = 1 or S_12 = 1; otherwise 0
   inputs: Mesp1  (activates), Tbx5 (activates), Nkx2.5  (activates)
   Mesp1 activates GATA4. Nkx2.5. activates GATA6. Tbx5 activates GATAs.